A biochemical reaction

Equation:
Geranyl diphosphate + 2,4-Dihydroxy-6-pentylbenzoate <=> Diphosphate + Cannabigerolate

Compounds:
* Diphosphate (C00013, H4P2O7)
* Geranyl diphosphate (C00341, C10H20O7P2)
* Cannabigerolate (C20406, C22H32O4)
* 2,4-Dihydroxy-6-pentylbenzoate (C20417, C12H16O4)

Substrate-product pairs:
* Cannabigerolate / 2,4-Dihydroxy-6-pentylbenzoate (RC01869)

Pathways:
* Biosynthesis of various plant secondary metabolites (map00999)
* Metabolic pathways (map01100)
* Biosynthesis of secondary metabolites (map01110)

Modules:
* Cannabidiol biosynthesis, malonyl-CoA => cannabidiol/dronabinol (M00894)

This reaction is geranyl-diphosphate:olivetolate geranyltransferase.
KEGG reaction R10176

Enzymes:
* geranyl-pyrophosphate---olivetolic acid geranyltransferase (EC 2.5.1.102)

Orthologs:
* geranyl-pyrophosphate---olivetolic acid geranyltransferase (PT4, K27602)

Cross-references:
* RHEA: 34130
